Calcium (part 5 of 5)
Homo sapiens, Comparative Toxicogenomics Database, MeSH D002118

- [N-Methylaspartate affects cellular calcium ion homeostasis] which results in increased abundance of Calcium, in Neurons, Cell Line, Tumor (PMID 34748853)
- [N-Methylaspartate affects cellular calcium ion homeostasis] which results in increased import of Calcium, in Nasopharynx, Cell Line, Tumor (PMID 38219984)
- N-Methylaspartate inhibits the reaction [[Esketamine affects cellular calcium ion homeostasis] which results in decreased import of Calcium], in Nasopharynx, Cell Line, Tumor (PMID 38219984)
- [Norepinephrine affects cellular calcium ion homeostasis] which results in increased abundance of Calcium, in Aorta, Myocytes, Smooth Muscle, Cells, Cultured (PMID 37963515)
- [ochratoxin A affects cellular calcium ion homeostasis] which results in increased abundance of Calcium, in Neurons, Cell Line, Tumor (PMID 34748853)
- Oleic Acid inhibits the reaction [[Particulate Matter affects cellular calcium ion homeostasis] which results in increased abundance of Calcium], in HaCaT Cells (PMID 38456238)
- [Paclitaxel affects cellular calcium ion homeostasis] which results in increased abundance of Calcium, in Intestine, Large, Cell Line, Tumor (PMID 37424111)
- Paclitaxel promotes the reaction [[isoliensinine affects cellular calcium ion homeostasis] which results in increased abundance of Calcium], in Intestine, Large, Cell Line, Tumor (PMID 37424111)
- [Palmitic Acid affects cellular calcium ion homeostasis] which results in increased abundance of Calcium, in Hep G2 Cells, Intracellular Space (PMID 39296152)
- [PAR-1-activating peptide affects cellular calcium ion homeostasis] which results in increased abundance of Calcium, in Blood Platelets, Intracellular Space (PMID 35288162)
- [Particulate Matter affects cellular calcium ion homeostasis] which affects the abundance of Calcium, in Lung, Macrophages, Cells, Cultured (PMID 35839670)
- [Particulate Matter affects cellular calcium ion homeostasis] which results in increased abundance of Calcium, in HaCaT Cells (PMID 38456238)
- [Particulate Matter affects cellular calcium ion homeostasis] which results in increased abundance of Calcium, in Cornea, Epithelial Cells, Cell Line, Transformed, Intracellular Space (PMID 39393465)
- [Particulate Matter analog affects cellular calcium ion homeostasis] which results in increased abundance of Calcium, in Lung, Macrophages, Cells, Cultured (PMID 35839670)
- [Progesterone affects cellular calcium ion homeostasis] which results in increased import of Calcium, in Spermatozoa, Intracellular Space (PMID 32508751)
- [racecadotril affects cellular calcium ion homeostasis] which results in increased abundance of Calcium, in Neurons, Cell Line, Tumor (PMID 34748853)
- RU 1968 inhibits the reaction [[1,1-bis(4-hydroxyphenyl)-2,2-dichloroethylene affects cellular calcium ion homeostasis] which results in increased import of Calcium], in Spermatozoa, Intracellular Space (PMID 32508751)
- RU 1968 inhibits the reaction [[bisphenol A diglycidyl ether affects cellular calcium ion homeostasis] which results in increased import of Calcium], in Spermatozoa, Intracellular Space (PMID 32508751)
- RU 1968 inhibits the reaction [[bisphenol AF affects cellular calcium ion homeostasis] which results in increased import of Calcium], in Spermatozoa, Intracellular Space (PMID 32508751)
- RU 1968 inhibits the reaction [[bisphenol B affects cellular calcium ion homeostasis] which results in increased import of Calcium], in Spermatozoa, Intracellular Space (PMID 32508751)
- RU 1968 inhibits the reaction [[Progesterone affects cellular calcium ion homeostasis] which results in increased import of Calcium], in Spermatozoa, Intracellular Space (PMID 32508751)
- Ryanodine inhibits the reaction [[arsenite affects cellular calcium ion homeostasis] which results in increased abundance of Calcium], in U937 Cells, Cytosol (PMID 35964836)
- Ryanodine inhibits the reaction [[arsenite affects cellular calcium ion homeostasis] which results in increased abundance of Calcium], in U937 Cells, Mitochondria (PMID 35964836)
- Ryanodine inhibits the reaction [[[arsenite co-treated with Caffeine] affects cellular calcium ion homeostasis] which results in increased abundance of Calcium], in U937 Cells, Cytosol (PMID 35964836)
- Ryanodine inhibits the reaction [[[arsenite co-treated with Caffeine] affects cellular calcium ion homeostasis] which results in increased abundance of Calcium], in U937 Cells, Mitochondria (PMID 35964836)
- [Saccharin affects cellular calcium ion homeostasis] which results in increased abundance of Calcium, in Neurons, Cell Line, Tumor (PMID 34748853)
- [Simvastatin affects cellular calcium ion homeostasis] which results in increased abundance of Calcium, in Hepatocytes, Cells, Cultured, Intracellular Space (PMID 35156134)
- STIM1 protein affects the reaction [[Methamphetamine affects cellular calcium ion homeostasis] which results in increased abundance of Calcium], in Neurons, Cell Line, Tumor, Intracellular Space (PMID 38901802)
- [Sulfadiazine affects cellular calcium ion homeostasis] which results in increased abundance of Calcium, in Neurons, Cell Line, Tumor (PMID 34748853)
- Tetradecanoylphorbol Acetate inhibits the reaction [[3,4-dimethylphenol affects cellular calcium ion homeostasis] which results in increased abundance of Calcium], in Kidney Tubules, Proximal, Cell Line, Transformed (PMID 33906515)
- Tetradecanoylphorbol Acetate inhibits the reaction [[cyfluthrin affects cellular calcium ion homeostasis] which results in increased abundance of Calcium], in Bone and Bones, Cell Line, Tumor (PMID 32314600)
- [Thapsigargin affects cellular calcium ion homeostasis] which results in increased abundance of Calcium, in Breast, Cell Line, Tumor (PMID 37920924)
- [Thapsigargin affects cellular calcium ion homeostasis] which results in increased abundance of Calcium, in Kidney Tubules, Proximal, Cell Line, Transformed (PMID 33906515)
- [Thapsigargin affects cellular calcium ion homeostasis] which results in increased abundance of Calcium, in Bone and Bones, Cell Line, Tumor (PMID 32314600)
- [Thrombin affects cellular calcium ion homeostasis] which results in increased transport of Calcium, in Saphenous Vein, Myocytes, Smooth Muscle, Cells, Cultured, Intracellular Space (PMID 36430902)
- [Trichloroethylene affects cellular calcium ion homeostasis] which results in increased abundance of Calcium, in HaCaT Cells, Intracellular Space (PMID 25855085)
- trigonelline inhibits the reaction [[iodixanol affects cellular calcium ion homeostasis] which results in increased abundance of Calcium], in Mast Cells, Cell Line (PMID 34774977)
- [Valproic Acid affects cellular calcium ion homeostasis] which results in increased abundance of Calcium, in Hepatocytes, Cells, Cultured, Intracellular Space (PMID 35156134)
- [Valproic Acid affects cellular calcium ion homeostasis] which results in increased abundance of Calcium, in Neurons, Cell Line, Tumor (PMID 34748853)
- Vanillic Acid inhibits the reaction [[INS protein affects cellular calcium ion homeostasis] which results in increased abundance of Calcium], in Hep G2 Cells, Intracellular Space (PMID 36764371)
- [VEGFC protein affects cellular calcium ion homeostasis] which results in decreased abundance of Calcium, in Podocytes, Cell Line, Transformed, Intracellular Space (PMID 16525158)
- [WNT5A protein affects cellular calcium ion homeostasis] which results in increased abundance of Calcium, in Skin, Cell Line, Tumor, Intracellular Space (PMID 19901340)
- YM-254890 inhibits the reaction [[Thrombin affects cellular calcium ion homeostasis] which results in increased transport of Calcium], in Saphenous Vein, Myocytes, Smooth Muscle, Cells, Cultured, Intracellular Space (PMID 36430902)
- epigallocatechin gallate inhibits the reaction [[MELT protein results in decreased cellular metabolic process] which results in increased import of Calcium], in Neurons, Cell Line, Tumor (PMID 36535315)
- [Isoniazid affects cellular metabolic process] which results in increased abundance of Calcium, in Hepatocytes, Cells, Cultured (PMID 35156134)
- [MELT protein results in decreased cellular metabolic process] which results in increased import of Calcium, in Neurons, Cell Line, Tumor (PMID 36535315)
- Calcium deficiency inhibits the reaction [Hydrogen Peroxide results in decreased cellular zinc ion homeostasis], in Neural Stem Cells, Cell Line, Tumor, Cytosol (PMID 30229906)
- Calcium deficiency inhibits the reaction [[Hydrogen Peroxide results in decreased cellular zinc ion homeostasis] which results in increased abundance of Zinc], in Neural Stem Cells, Cell Line, Tumor, Cytosol (PMID 30229906)
- [[Ionomycin co-treated with Calcium co-treated with CAMK2D protein] results in increased activity of TRPM4 protein] which affects channel activity, in HEK293 Cells (PMID 33392831)
- KN 92 inhibits the reaction [[[Ionomycin co-treated with Calcium co-treated with CAMK2D protein] results in increased activity of TRPM4 protein] which affects channel activity], in HEK293 Cells (PMID 33392831)
- 9-phenanthrol inhibits the reaction [[Calcium results in increased activity of ANO1 protein] which results in increased chloride channel activity], in HEK293 Cells (PMID 25573456)
- [Calcium results in increased activity of ANO1 protein] which results in increased chloride channel activity, in HEK293 Cells (PMID 25573456)
- [Calcium results in increased activity of BEST1 protein] which results in increased chloride channel activity, in HEK293 Cells (PMID 25573456)
- Calcium affects cholesterol homeostasis, in Blood (PMID 25867198)
- [deoxypodophyllotoxin results in increased detection of calcium ion] which results in increased abundance of Calcium, in Cell Line, Tumor (PMID 31255282)
- [Calcium results in increased activity of PON1 protein] which results in increased detoxification, in Liver, Subcellular Fractions (PMID 27132127)
- Calcium affects glucose metabolic process, in Hep G2 Cells (PMID 39507056)
- [Calcium affects glucose metabolic process] which results in increased secretion of Glucose, in Hep G2 Cells, Extracellular Fluid (PMID 39507056)
- Calcium affects histamine secretion mediated by immunoglobulin, in Skin, Mast Cells (PMID 2578752)
- Calcium inhibits the reaction [Nitrendipine inhibits the reaction [Amb a I protein, Ambrosia artemisiifolia results in increased histamine secretion mediated by immunoglobulin]], in Basophils (PMID 2434591)
- Calcium results in increased histamine secretion mediated by immunoglobulin, in Palatine Tonsil, Mast Cells (PMID 2408645)
- Nicardipine affects the reaction [Calcium results in increased histamine secretion mediated by immunoglobulin], in Palatine Tonsil, Mast Cells (PMID 2408645)
- Nifedipine affects the reaction [Calcium results in increased histamine secretion mediated by immunoglobulin], in Palatine Tonsil, Mast Cells (PMID 2408645)
- Calcium affects insulin metabolic process, in Blood (PMID 25867198)
- Calcium results in increased keratinocyte differentiation, in Epidermis, Keratinocytes, Cells, Cultured (PMID 24658506)
- CASR protein affects the reaction [Calcium results in increased keratinocyte differentiation], in Epidermis, Keratinocytes, Cells, Cultured (PMID 24658506)
- Calcium affects the reaction [N-arachidonylglycine results in increased large conductance calcium-activated potassium channel activity], in Human Umbilical Vein Endothelial Cells, Cell Line (PMID 29355732)
- Calcium deficiency inhibits the reaction [Nicotine results in increased MAPK cascade], in Lung, Cell Line, Tumor (PMID 9371707)
- Calcium affects metabolic process, in Body Regions (PMID 23254772)
- [Adenosine Triphosphate results in increased metal ion transport] which results in increased transport of Calcium, in Erythrocytes, Cell Membrane (PMID 28721440)
- [Egtazic Acid results in increased metal ion transport] which results in increased export of Calcium, in HEK293 Cells (PMID 28721440)
- [Lanthanum results in decreased metal ion transport] which results in decreased uptake of Calcium, in HEK293 Cells (PMID 28721440)
- Calcium results in increased methylation, in Blood (PMID 24273195)
- [2-(1-hydroxy-4-oxocyclohexa-2,5-dienyl)pyran-4-one affects mitochondrial calcium ion homeostasis] which results in increased abundance of Calcium, in Breast, Cell Line, Tumor, Mitochondria (PMID 34717963)
- [Acetaldehyde affects mitochondrial calcium ion homeostasis] which results in increased abundance of Calcium, in Hep G2 Cells, Mitochondria (PMID 35158046)
- [Acetaldehyde affects mitochondrial calcium ion homeostasis] which results in increased abundance of Calcium, in Liver, Cell Line, Tumor (PMID 35158046)
- [Ethanol affects mitochondrial calcium ion homeostasis] which results in increased abundance of Calcium, in Hep G2 Cells, Mitochondria (PMID 35158046)
- [Ethanol affects mitochondrial calcium ion homeostasis] which results in increased abundance of Calcium, in Liver, Cell Line, Tumor (PMID 35158046)
- [Homocysteine affects mitochondrial calcium ion homeostasis] which results in increased abundance of Calcium, in Human Umbilical Vein Endothelial Cells, Cell Line, Transformed, Mitochondria (PMID 33751715)
- [MCU protein co-treated with Ru 360] inhibits the reaction [[2-(1-hydroxy-4-oxocyclohexa-2,5-dienyl)pyran-4-one affects mitochondrial calcium ion homeostasis] which results in increased abundance of Calcium], in Breast, Cell Line, Tumor, Mitochondria (PMID 34717963)
- Silybin inhibits the reaction [[Acetaldehyde affects mitochondrial calcium ion homeostasis] which results in increased abundance of Calcium], in Hep G2 Cells, Mitochondria (PMID 35158046)
- Silybin inhibits the reaction [[Acetaldehyde affects mitochondrial calcium ion homeostasis] which results in increased abundance of Calcium], in Liver, Cell Line, Tumor (PMID 35158046)
- Silybin inhibits the reaction [[Ethanol affects mitochondrial calcium ion homeostasis] which results in increased abundance of Calcium], in Hep G2 Cells, Mitochondria (PMID 35158046)
- Silybin inhibits the reaction [[Ethanol affects mitochondrial calcium ion homeostasis] which results in increased abundance of Calcium], in Liver, Cell Line, Tumor (PMID 35158046)
- xestospongin C inhibits the reaction [[Homocysteine affects mitochondrial calcium ion homeostasis] which results in increased abundance of Calcium], in Human Umbilical Vein Endothelial Cells, Cell Line, Transformed, Mitochondria (PMID 33751715)
- [Calcium Oxalate affects monoatomic ion homeostasis] which results in increased abundance of Calcium, in Kidney Tubules, Proximal, Cell Line, Transformed (PMID 31639794)
- MGP protein affects the reaction [Vitamin K 1 inhibits the reaction [[Calcium Oxalate affects monoatomic ion homeostasis] which results in increased abundance of Calcium]], in Kidney Tubules, Proximal, Cell Line, Transformed (PMID 31639794)
- MGP protein inhibits the reaction [[Calcium Oxalate affects monoatomic ion homeostasis] which results in increased abundance of Calcium], in Kidney Tubules, Proximal, Cell Line, Transformed (PMID 31639794)
- Vitamin K 1 inhibits the reaction [[Calcium Oxalate affects monoatomic ion homeostasis] which results in increased abundance of Calcium], in Kidney Tubules, Proximal, Cell Line, Transformed (PMID 31639794)
- Vitamin K 1 inhibits the reaction [Warfarin promotes the reaction [[Calcium Oxalate affects monoatomic ion homeostasis] which results in increased abundance of Calcium]], in Kidney Tubules, Proximal, Cell Line, Transformed (PMID 31639794)
- Warfarin promotes the reaction [[Calcium Oxalate affects monoatomic ion homeostasis] which results in increased abundance of Calcium], in Kidney Tubules, Proximal, Cell Line, Transformed (PMID 31639794)
- [DNAJB11 protein results in decreased transport of Calcium] which results in increased negative regulation of endoplasmic reticulum calcium ion concentration, in HeLa Cells (PMID 26085089)
- [DNAJC3 protein results in decreased transport of Calcium] which results in increased negative regulation of endoplasmic reticulum calcium ion concentration, in HeLa Cells (PMID 26085089)
- Calcium inhibits the reaction [defibrotide inhibits the reaction [Calcimycin results in increased neutrophil activation]], in Neutrophils (PMID 1662474)
- Calcium inhibits the reaction [defibrotide inhibits the reaction [Ionomycin results in increased neutrophil activation]], in Neutrophils (PMID 1662474)
- [[beta-glycerophosphoric acid co-treated with Dexamethasone co-treated with ascorbate-2-phosphate] results in increased ossification] which results in increased abundance of Calcium, in Endometrium, Mesenchymal Stem Cells, Cells, Cultured (PMID 28298639)
- [[Dexamethasone co-treated with beta-glycerophosphoric acid co-treated with Ascorbic Acid] results in increased ossification] which results in increased abundance of Calcium, in Bone and Bones, Mesenchymal Stem Cells, Cells, Cultured (PMID 34020675)
- neohesperidin promotes the reaction [[[Dexamethasone co-treated with beta-glycerophosphoric acid co-treated with Ascorbic Acid] results in increased ossification] which results in increased abundance of Calcium], in Bone and Bones, Mesenchymal Stem Cells, Cells, Cultured (PMID 34020675)
- Adenosine Triphosphate inhibits the reaction [Arsenates inhibits the reaction [[Calcium results in increased positive regulation of ATPase-coupled calcium transmembrane transporter activity] which results in increased chemical synthesis of Adenosine Triphosphate]], in Blood Platelets, Intracellular Membranes (PMID 7673132)
- Arsenates inhibits the reaction [[Calcium results in increased positive regulation of ATPase-coupled calcium transmembrane transporter activity] which results in increased chemical synthesis of Adenosine Triphosphate], in Blood Platelets, Intracellular Membranes (PMID 7673132)
- Calcium inhibits the reaction [Arsenates inhibits the reaction [[Calcium results in increased positive regulation of ATPase-coupled calcium transmembrane transporter activity] which results in increased chemical synthesis of Adenosine Triphosphate]], in Blood Platelets, Intracellular Membranes (PMID 7673132)
- Calcium results in increased positive regulation of ATPase-coupled calcium transmembrane transporter activity, in Blood Platelets, Intracellular Membranes (PMID 7673132)
- [Calcium results in increased positive regulation of ATPase-coupled calcium transmembrane transporter activity] which results in increased chemical synthesis of Adenosine Triphosphate, in Blood Platelets, Intracellular Membranes (PMID 7673132)
- Thapsigargin inhibits the reaction [Arsenates inhibits the reaction [[Calcium results in increased positive regulation of ATPase-coupled calcium transmembrane transporter activity] which results in increased chemical synthesis of Adenosine Triphosphate]], in Blood Platelets, Intracellular Membranes (PMID 7673132)
- Trifluoperazine inhibits the reaction [[Calcium results in increased positive regulation of ATPase-coupled calcium transmembrane transporter activity] which results in increased chemical synthesis of Adenosine Triphosphate], in Blood Platelets, Intracellular Membranes (PMID 7673132)
- Calcium deficiency inhibits the reaction [Resveratrol affects positive regulation of calcium ion import], in Prostate, Cell Line, Tumor (PMID 23898810)
- Calcium deficiency inhibits the reaction [[Praziquantel results in increased activity of TRPM8 protein] which results in increased positive regulation of calcium ion import across plasma membrane], in HEK293 Cells (PMID 29054683)
- dorsomorphin inhibits the reaction [[Resveratrol results in increased abundance of Calcium] which affects positive regulation of cAMP-dependent protein kinase activity], in Lung, Cell Line, Tumor (PMID 23680031)
- [Resveratrol results in increased abundance of Calcium] which affects positive regulation of cAMP-dependent protein kinase activity, in Lung, Cell Line, Tumor (PMID 23680031)
- Calcium deficiency inhibits the reaction [Hydrogen Peroxide results in increased positive regulation of cell death], in Neural Stem Cells, Cell Line, Tumor, Mitochondria (PMID 30229906)
- [DNAJB11 protein results in decreased transport of Calcium] which results in increased positive regulation of cell migration, in HeLa Cells (PMID 26085089)
- [DNAJC3 protein results in decreased transport of Calcium] which results in increased positive regulation of cell migration, in HeLa Cells (PMID 26085089)
- [1,2-bis(2-aminophenoxy)ethane N,N,N',N'-tetraacetic acid acetoxymethyl ester affects the metabolism of Calcium] inhibits the reaction [Resveratrol affects positive regulation of cell population proliferation], in Prostate, Cell Line, Tumor (PMID 23898810)
- Acetylcysteine inhibits the reaction [[[Glyphosate results in increased abundance of Reactive Oxygen Species] which results in decreased abundance of Calcium] which results in increased positive regulation of cell population proliferation], in Skin, Keratinocytes, Cell Line (PMID 24073338)
- [[Glyphosate results in increased abundance of Reactive Oxygen Species] which results in decreased abundance of Calcium] which results in increased positive regulation of cell population proliferation, in Skin, Keratinocytes, Cell Line (PMID 24073338)
- Cadmium Chloride promotes the reaction [Calcium results in increased positive regulation of cyclic-nucleotide phosphodiesterase activity], in Osteoblasts, Cell Line, Tumor (PMID 27558804)
- CGS 9343B inhibits the reaction [Calcium results in increased positive regulation of cyclic-nucleotide phosphodiesterase activity], in Osteoblasts, Cell Line, Tumor (PMID 27558804)
- Calcium deficiency inhibits the reaction [Dasatinib results in increased positive regulation of cytosolic calcium ion concentration], in Erythrocytes (PMID 29803841)
- Calcium deficiency inhibits the reaction [Ionomycin results in increased positive regulation of cytosolic calcium ion concentration], in Erythrocytes (PMID 29803841)
- Calcium deficiency inhibits the reaction [Praziquantel results in increased positive regulation of cytosolic calcium ion concentration], in HEK293 Cells (PMID 29054683)
- Calcium deficiency inhibits the reaction [Resveratrol results in increased positive regulation of cytosolic calcium ion concentration], in Mouth, Cell Line, Tumor (PMID 24925362)
- Calcium promotes the reaction [Diclofenac results in increased positive regulation of ERK1 and ERK2 cascade], in Hep G2 Cells (PMID 26609140)
- Calcium deficiency inhibits the reaction [Dasatinib results in increased positive regulation of erythrocyte apoptotic process], in Erythrocytes (PMID 29803841)
- Calcium deficiency inhibits the reaction [Ionomycin results in increased positive regulation of erythrocyte apoptotic process], in Erythrocytes (PMID 29803841)
- Calcium promotes the reaction [Diclofenac results in increased positive regulation of JNK cascade], in Hep G2 Cells (PMID 26609140)
- Calcium results in increased positive regulation of large conductance calcium-activated potassium channel activity, in Pulmonary Artery, Myocytes, Smooth Muscle (PMID 28090300)
- [KCNMA1 protein alternative form binds to KCNMB1 protein] promotes the reaction [Calcium results in increased positive regulation of large conductance calcium-activated potassium channel activity], in Pulmonary Artery, Myocytes, Smooth Muscle (PMID 28090300)
- [phytosphingosine results in increased positive regulation of mitochondrial calcium ion concentration] which affects the abundance of Calcium, in Cell Line, Tumor (PMID 36334778)
- [Calcium deficiency co-treated with Sodium deficiency] inhibits the reaction [palytoxin results in decreased positive regulation of mitochondrial membrane potential], in Skin, Keratinocytes, Cell Line, Transformed (PMID 25066017)
- Calcium deficiency inhibits the reaction [Silver Nitrate results in increased positive regulation of necrotic cell death], in A549 Cells (PMID 32367270)
- [Guanosine 5'-O-(3-Thiotriphosphate) co-treated with Calcium] results in increased positive regulation of phospholipase C activity, in Blood Platelets (PMID 8928743)
- [[Guanosine 5'-O-(3-Thiotriphosphate) co-treated with Calcium] results in increased positive regulation of phospholipase C activity] which results in increased abundance of Diglycerides, in Blood Platelets (PMID 8928743)
- Calcium deficiency inhibits the reaction [bisphenol A results in increased positive regulation of reactive oxygen species biosynthetic process], in Neutrophils, Cells, Cultured (PMID 30088793)
- [DNAJB11 protein results in decreased transport of Calcium] which results in increased positive regulation of release of sequestered calcium ion into cytosol, in HeLa Cells (PMID 26085089)
- [DNAJC3 protein results in decreased transport of Calcium] which results in increased positive regulation of release of sequestered calcium ion into cytosol, in HeLa Cells (PMID 26085089)
- [N-Formylmethionine Leucyl-Phenylalanine results in increased positive regulation of release of sequestered calcium ion into cytosol] which affects the localization of Calcium, in Neutrophils (PMID 19559779)
- Qingdai compound inhibits the reaction [[N-Formylmethionine Leucyl-Phenylalanine results in increased positive regulation of release of sequestered calcium ion into cytosol] which affects the localization of Calcium], in Neutrophils (PMID 19559779)
- Calcium deficiency inhibits the reaction [Adenosine Diphosphate Ribose results in increased positive regulation of sequestering of zinc ion], in Neural Stem Cells, Cell Line, Tumor, Mitochondria (PMID 30229906)
- [Calcium co-treated with butenolide] results in increased protein-glutamine gamma-glutamyltransferase activity, in Keratinocytes, Cells, Cultured (PMID 38598786)
- [Calcium co-treated with Furaldehyde] results in increased protein-glutamine gamma-glutamyltransferase activity, in Keratinocytes, Cells, Cultured (PMID 38598786)
- Calcium results in increased protein-glutamine gamma-glutamyltransferase activity, in Keratinocytes, Cells, Cultured (PMID 38598786)
- Calcium affects protein import into nucleus, in Hep G2 Cells (PMID 39507056)
- [Calcium affects protein import into nucleus] which results in increased import of ESRRG protein, in Hep G2 Cells (PMID 39507056)
- Calcium results in increased regulation of blood pressure, in Blood Vessels (PMID 7068199)
- [Stigmasterol affects the abundance of Calcium] which affects regulation of cholesterol metabolic process, in Caco-2 Cells (PMID 23454145)
- Calcium results in increased serotonin secretion by platelet, in Blood Platelets (PMID 8928743)
- Guanosine 5'-O-(3-Thiotriphosphate) promotes the reaction [Calcium results in increased serotonin secretion by platelet], in Blood Platelets (PMID 8928743)
- Tetradecanoylphorbol Acetate promotes the reaction [Calcium results in increased serotonin secretion by platelet], in Blood Platelets (PMID 8928743)
- Calcium deficiency inhibits the reaction [Potassium Chloride results in increased vasoconstriction], in Umbilical Veins (PMID 37816450)
- Calcium deficiency inhibits the reaction [Serotonin results in increased vasoconstriction], in Umbilical Veins (PMID 37816450)
- Calcium inhibits the reaction [Magnesium Sulfate inhibits the reaction [Hydrogen Peroxide results in increased vasoconstriction]], in Placenta (PMID 9465795)
- Calcium results in increased vasoconstriction, in Umbilical Veins (PMID 37816450)
- Farnesol analog inhibits the reaction [Calcium results in increased vasoconstriction], in Umbilical Veins (PMID 37816450)
- Nifedipine inhibits the reaction [Calcium results in increased vasoconstriction], in Umbilical Veins (PMID 37816450)
